tRNA pseudouridine synthase 8 / 2,5-diamino-6-(5-phospho-D-ribitylamino)-pyrimidin-4(3H)-one deaminase  (tRNA pseudouridine synthase 8 / 2,5-diamino-6-(5-phospho-D-ribitylamino)-pyrimidin-4(3H)-one deaminase, RIB2, UniProt Q12362)

Organism: Saccharomyces cerevisiae S288C
EC: 5.4.99.28; 3.5.4.26

Function
Responsible for synthesis of pseudouridine from uracil-32 in cytoplasmic transfer RNAs.

Reactions catalysed
2,5-Diamino-6-(1-D-ribitylamino)pyrimidin-4(3H)-one 5'-phosphate  => 5-Amino-2,6-dioxy-4-(5'-phospho-D-ribitylamino)pyrimidine